Dysregulation of transcriptional expression within PPAR signaling network leads to Decrease, Fatty acid beta-oxidation
Key event relationship 3223, AOP-Wiki
Upstream event: Dysregulation of transcriptional expression within PPAR signaling network
Downstream event: Decrease, Fatty acid beta-oxidation

Taxa (evidence): Vertebrates (high)
Life stages: Embryo (moderate), Juvenile (high), Adult, reproductively mature (high)
Sex: Male (high), Female (moderate)

Part of:
- Xenobiotic binding to peroxisome proliferator-activated receptors (PPARs) causes dysregulation of lipid metabolism leading to liver steatosis (AOP 529)

Description:
This Key Event Relationship describes how the dysregulation of transcriptional expression within the PPAR signaling network results in disrupted β-oxidation and specifically cause a decrease in β-oxidation. All 3 PPAR isoforms and the genes they regulate are essential for proper energy homeostasis of which β-oxidation is a key component; and therefore, dysregulation in the expression profiles of any or all of the PPAR isoform controlled signaling networks can disrupt fatty acid β-oxidation in cells (Ament et al. 2012; Liu et al. 2020; Dixon et al. 2021; Xiao et al. 2021).

Weight of evidence:
.

Biological plausibility:
Ligands that act either agonistically or antagonistically beyond or more persistently than the normal biological range can disrupt proper nuclear signaling and subsequent gene expression in the PPAR signaling pathway. The complex control of lipid metabolism means dysregulation of gene expression in the PPAR signaling network can have a disruptive effect on β-oxidation (Dixon et al. 2021; Xiao et al. 2021) as the PPAR isoforms play a key role in regulating β-oxidation (Cherkaoui-Malki et al. 2012). PPARα knockouts have shown decreased β-oxidation and subsequent lipid accumulation in the liver (Hashimoto et al. 2000; Reddy 2001; Badman et al. 2007) whereas activation of PPARα has been shown to increase β-oxidation (Tahri-Joutey et al. 2021). PPARβ/δ has also been shown to have a critical role in the regulation β-oxidation and PPARγ activation promotes lipid storage and decreases fatty acid β-oxidation (Reddy 2001; Roberts et al. 2011).

Empirical evidence:
Dysregulation of gene expression follows disrupted nuclear signaling as can be seen from abundant evidence of showing how synthetic ligands can affect transcriptional expression in the PPAR signaling network and of key genes involved in lipid homeostasis (Meierhofer et al. 2014; Li et al. 2020; Cariello et al. 2021; Heintz et al. 2022; Eide et al. 2023; Heintz et al. 2024). Specifically, pathway and gene ontology (GO) enrichment analyses have identified lipid metabolism, lipid transport, fatty acid β-oxidation, PPAR signaling pathway, and lipid homeostasis as being transcriptionally altered in response to PFAS exposure (Chen et al. 2014; Tse et al. 2016; Cui et al. 2017; Huck et al. 2018; Jacobsen et al. 2018; Rodríguez-Jorquera et al. 2018; Liu et al. 2019; Martinez et al. 2019; Christou et al. 2020; Louisse et al. 2020; Dong et al. 2021; Lee et al. 2021; Mylroie et al. 2021; Beale et al. 2022; Davidsen et al. 2022; Haimbuagh et al. 2022; Wang et al. 2022; Mylroie et al. IN PREP).
The proper control of mitochondrial β -oxidation is reliant on PPAR induced transcription of the enzymes integral to carrying out fatty acid oxidation (Fan and Evans 2015; Hong et al. 2019). Agonist of PPARα increase gene expression of genes involved in mitochondrial fatty acid β -oxidation (Bougarne et al. 2018) whereas PPARα null mice have a decreased expression of fatty acid oxidation genes with the same being seen in PPARβ/δ knockouts (Wang 2010).
Stressors can impact the expression of genes involved in β -oxidation. For example, in mammal models, up-regulation of β -oxidation related genes Thiolase B and cyp4a1 have been observed in rats [Rattus norvegicus] (Davidsen et al. 2022) and with cyp4a14 and acadm observed as upregulated in mice (Rosen et al. 2010) after exposure to PFAS. At a cellular level, Wan et al. (2012) and Geng et al. (2019) demonstrated decreases in overall mitochondrial β -oxidation rates in liver tissue from PFOS exposed mice and chicken [Gallus gallus] embryos. In zebrafish, Cheng et al. (2016) observed increased transcriptional expression for genes related to β-oxidation (acox1, acadm, cpt1a) which is suggestive of a compensatory response to β-oxidation inhibition caused by PFOS exposure. Similarly, Wang et al. (2022) also observed trends of increased transcriptional expression of genes in the β -oxidation pathway in zebrafish after PFOS exposure, and Yi et al. (2019) observed increased transcriptional expression of genes within the β -oxidation pathway including acox1 and acadm in response to PFOS. However, other investigations using zebrafish have observed genes in the β -oxidation pathway having decreased expression or mixed profiles of both increased and decreased expression (Tu et al. 2019; Mylroie et al. 2021).

Uncertainties and inconsistencies:
While the PPAR molecular structure and function among vertebrates is largely conserved (Gust et al 2020), species to species variation does exist in structure and specific function; and therefore, it is important to exercise care when looking to extrapolate across species. The binding affinity of certain ligands and the magnitude of response in PPAR nuclear signaling may differ from species to species due to variations in PPAR molecular structure. Furthermore, the direction and magnitude of gene expression response may differ from species to species or even within species depending on the ligand assayed and the concentration used. Finally, the fed state of the organism being assayed is important as food availability can have a direct effect on β-oxidation in the target organism.

Response-response relationship:
Unknown

Time scale:
Rapid Molecular Interactions

Feedback loops:
As PPAR signaling is essential for maintaining energy homeostasis, there is a complex network of feedforward/feedback loops influencing PPAR nuclear signaling and gene expression via ligands, products, and the PPAR isoforms acting on each other. Due to the extensive detail needed to properly describe all potential feedforward/feedback loops that could influence this KER, the authors direct readers to reviews by Ament et al. (2012) and Lamichane et al. (2018).

Taxonomic applicability:
The conservation of PPAR molecular structure and function among vertebrates (Gust et al 2020) indicates this key event is likely to be conserved among this broad phylogenetic group. Furthermore, PPAR isoforms play a crucial role in lipid metabolism and β-oxidation across representative vertebrate species. However, given that species to species variation does exist in structure and specific function, it is important to exercise care when looking to extrapolate across species.

References:
Ament, Z., Masoodi, M. and Griffin, J.L., 2012. Applications of metabolomics for understanding the action of peroxisome proliferator-activated receptors (PPARs) in diabetes, obesity and cancer. Genome Medicine, 4, pp.1-12.
Badman, M.K., Pissios, P., Kennedy, A.R., Koukos, G., Flier, J.S. and Maratos-Flier, E., 2007. Hepatic fibroblast growth factor 21 is regulated by PPARα and is a key mediator of hepatic lipid metabolism in ketotic states. Cell metabolism, 5(6), pp.426-437.
Beale, D.J., Sinclair, G., Shah, R., Paten, A., Kumar, A., Long, S.M., Vardy, S. and Jones, O.A., 2022. A review of omics-based PFAS exposure studies reveals common biochemical response pathways. Science of The Total Environment, p.157255.
Bougarne, N., Weyers, B., Desmet, S.J., Deckers, J., Ray, D.W., Staels, B. and De Bosscher, K., 2018. Molecular actions of PPAR α in lipid metabolism and inflammation. Endocrine reviews, 39(5), pp.760-802.
Cariello, M., Piccinin, E. and Moschetta, A., 2021. Transcriptional regulation of metabolic pathways via lipid-sensing nuclear receptors PPARs, FXR, and LXR in NASH. Cellular and molecular gastroenterology and hepatology, 11(5), pp.1519-1539.
Carr, R.M. and Ahima, R.S., 2016. Pathophysiology of lipid droplet proteins in liver diseases. Experimental cell research, 340(2), pp.187-192.
Chen, J., Tanguay, R.L., Tal, T.L., Gai, Z., Ma, X., Bai, C., Tilton, S.C., Jin, D., Yang, D., Huang, C. and Dong, Q., 2014. Early life perfluorooctanesulphonic acid (PFOS) exposure impairs zebrafish organogenesis. Aquatic toxicology, 150, pp.124-132.
Cheng, J., Lv, S., Nie, S., Liu, J., Tong, S., Kang, N., Xiao, Y., Dong, Q., Huang, C. and Yang, D., 2016. Chronic perfluorooctane sulfonate (PFOS) exposure induces hepatic steatosis in zebrafish. Aquatic toxicology, 176, pp.45-52.
Cherkaoui-Malki, M., Surapureddi, S., I El Hajj, H., Vamecq, J. and Andreoletti, P., 2012. Hepatic steatosis and peroxisomal fatty acid beta-oxidation. Current Drug Metabolism, 13(10), pp.1412-1421.
Christou, M., Fraser, T.W., Berg, V., Ropstad, E. and Kamstra, J.H., 2020. Calcium signaling as a possible mechanism behind increased locomotor response in zebrafish larvae exposed to a human relevant persistent organic pollutant mixture or PFOS. Environmental Research, 187, p.109702.
Davidsen, N., Ramhøj, L., Lykkebo, C.A., Kugathas, I., Poulsen, R., Rosenmai, A.K., Evrard, B., Darde, T.A., Axelstad, M., Bahl, M.I. and Hansen, M., 2022. PFOS-induced thyroid hormone system disrupted rats display organ-specific changes in their transcriptomes. Environmental Pollution, 305, p.119340.
de la Rosa Rodriguez, M.A., Sugahara, G., Hooiveld, G.J., Ishida, Y., Tateno, C. and Kersten, S., 2018. The whole transcriptome effects of the PPARα agonist fenofibrate on livers of hepatocyte humanized mice. BMC genomics, 19, pp.1-16.
Dixon, E.D., Nardo, A.D., Claudel, T. and Trauner, M., 2021. The role of lipid sensing nuclear receptors (PPARs and LXR) and metabolic lipases in obesity, diabetes and NAFLD. Genes, 12(5), p.645.
Dong, G., Zhang, R., Huang, H., Lu, C., Xia, Y., Wang, X. and Du, G., 2021. Exploration of the developmental toxicity of TCS and PFOS to zebrafish embryos by whole-genome gene expression analyses. Environmental Science and Pollution Research, 28(40), pp.56032-56042.
Eide, M., Goksøyr, A., Yadetie, F., Gilabert, A., Bartosova, Z., Frøysa, H.G., Fallahi, S., Zhang, X., Blaser, N., Jonassen, I. and Bruheim, P., 2023. Integrative omics-analysis of lipid metabolism regulation by peroxisome proliferator-activated receptor a and b agonists in male Atlantic cod. Frontiers in physiology, 14, p.1129089.
Fan, W. and Evans, R., 2015. PPARs and ERRs: molecular mediators of mitochondrial metabolism. Current opinion in cell biology, 33, pp.49-54.
Geng, D., Musse, A.A., Wigh, V., Carlsson, C., Engwall, M., Orešič, M., Scherbak, N. and Hyötyläinen, T., 2019. Effect of perfluorooctanesulfonic acid (PFOS) on the liver lipid metabolism of the developing chicken embryo. Ecotoxicology and environmental safety, 170, pp.691-698.
Haimbaugh, A., Wu, C.C., Akemann, C., Meyer, D.N., Connell, M., Abdi, M., Khalaf, A., Johnson, D. and Baker, T.R., 2022. Multi-and transgenerational effects of developmental exposure to environmental levels of PFAS and PFAS mixture in zebrafish (Danio rerio). Toxics, 10(6), p.334.
Hashimoto, T., Cook, W.S., Qi, C., Yeldandi, A.V., Reddy, J.K. and Rao, M.S., 2000. Defect in peroxisome proliferator-activated receptor α-inducible fatty acid oxidation determines the severity of hepatic steatosis in response to fasting. Journal of Biological Chemistry, 275(37), pp.28918-28928.
Heintz MM, Chappell GA, Thompson CM, Haws LC. Evaluation of transcriptomic responses in livers of mice exposed to the short-chain PFAS compound HFPO-DA. Frontiers in Toxicology. 2022 Jun 27;4:937168.
Heintz, M.M., Klaren, W.D., East, A.W., Haws, L.C., McGreal, S.R., Campbell, R.R. and Thompson, C.M., 2024. Comparison of transcriptomic profiles between HFPO-DA and prototypical PPARα, PPARγ, and cytotoxic agents in mouse, rat, and pooled human hepatocytes. Toxicological Sciences, p.kfae044.
Hong, F., Pan, S., Guo, Y., Xu, P. and Zhai, Y., 2019. PPARs as nuclear receptors for nutrient and energy metabolism. Molecules, 24(14), p.2545.
Jacobsen, A.V., Nordén, M., Engwall, M. and Scherbak, N., 2018. Effects of perfluorooctane sulfonate on genes controlling hepatic fatty acid metabolism in livers of chicken embryos. Environmental Science and Pollution Research, 25, pp.23074-23081.
Jia, Y., Zhu, Y., Wang, R., Ye, Q., Xu, D., Zhang, W., Zhang, Y., Shan, G. and Zhu, L., 2023. Novel insights into the mediating roles of cluster of differentiation 36 in transmembrane transport and tissue partition of per-and polyfluoroalkyl substances in mice. Journal of Hazardous Materials, 442, p.130129.
Karavia, E.A., Papachristou, D.J., Liopeta, K., Triantaphyllidou, I.E., Dimitrakopoulos, O. and Kypreos, K.E., 2012. Apolipoprotein AI modulates processes associated with diet-induced nonalcoholic fatty liver disease in mice. Molecular Medicine, 18(6), pp.901-912.
Lee, H., Sung, E.J., Seo, S., Min, E.K., Lee, J.Y., Shim, I., Kim, P., Kim, T.Y., Lee, S. and Kim, K.T., 2021. Integrated multi-omics analysis reveals the underlying molecular mechanism for developmental neurotoxicity of perfluorooctanesulfonic acid in zebrafish. Environment International, 157, p.106802.
Li, Y., Zhang, Q., Fang, J., Ma, N., Geng, X., Xu, M., Yang, H. and Jia, X., 2020. Hepatotoxicity study of combined exposure of DEHP and ethanol: A comprehensive analysis of transcriptomics and metabolomics. Food and chemical toxicology, 141, p.111370.
Liu, S., Yang, R., Yin, N., Wang, Y.L. and Faiola, F., 2019. Environmental and human relevant PFOS and PFOA doses alter human mesenchymal stem cell self-renewal, adipogenesis and osteogenesis. Ecotoxicology and environmental safety, 169, pp.564-572.
Liu, Z., Ding, J., McMillen, T.S., Villet, O., Tian, R. and Shao, D., 2020. Enhancing fatty acid oxidation negatively regulates PPARs signaling in the heart. Journal of molecular and cellular cardiology, 146, pp.1-11.
Martínez, R., Navarro-Martín, L., Luccarelli, C., Codina, A.E., Raldúa, D., Barata, C., Tauler, R. and Piña, B., 2019. Unravelling the mechanisms of PFOS toxicity by combining morphological and transcriptomic analyses in zebrafish embryos. Science of the Total Environment, 674, pp.462-471.
Meierhofer, D., Weidner, C. and Sauer, S., 2014. Integrative analysis of transcriptomics, proteomics, and metabolomics data of white adipose and liver tissue of high-fat diet and rosiglitazone-treated insulin-resistant mice identified pathway alterations and molecular hubs. Journal of proteome research, 13(12), pp.5592-5602.
Mylroie, J.E., Wilbanks, M.S., Kimble, A.N., To, K.T., Cox, C.S., McLeod, S.J., Gust, K.A., Moore, D.W., Perkins, E.J. and Garcia‐Reyero, N., 2021. Perfluorooctanesulfonic acid–induced toxicity on zebrafish embryos in the presence or absence of the chorion. Environmental toxicology and chemistry, 40(3), pp.780-791.
Mylroie, J.E., Gust, K.A., Kimble, A.N., Wilbanks, M.W., Steward, C., Chapman, K.A., Kennedy, A.L., Jensen, K., Erickson, R., Ankley G.T, Conder, J., Vinas, N.G., Moore, D.W., Histological and Transcriptomic Evidence of Disrupted Lipid Metabolism in a Three-Generation Exposure of the Zebrafish (Danio rerio) to Perfluorooctane Sulfonate (PFOS). IN PREP.
Reddy, J.K., 2001. III. Peroxisomal β-oxidation, PPARα, and steatohepatitis. American Journal of Physiology-Gastrointestinal and Liver Physiology, 281(6), pp.G1333-G1339.
Roberts, L.D., Murray, A.J., Menassa, D., Ashmore, T., Nicholls, A.W. and Griffin, J.L., 2011. The contrasting roles of PPARδ and PPARγ in regulating the metabolic switch between oxidation and storage of fats in white adipose tissue. Genome biology, 12, pp.1-19.
Rodríguez-Jorquera, I.A., Colli-Dula, R.C., Kroll, K., Jayasinghe, B.S., Parachu Marco, M.V., Silva-Sanchez, C., Toor, G.S. and Denslow, N.D., 2018. Blood transcriptomics analysis of fish exposed to perfluoro alkyls substances: assessment of a non-lethal sampling technique for advancing aquatic toxicology research. Environmental science & technology, 53(3), pp.1441-1452.
Rosen, M.B., Schmid, J.R., Corton, J.C., Zehr, R.D., Das, K.P., Abbott, B.D. and Lau, C., 2010. Gene expression profiling in wild-type and PPARα-null mice exposed to perfluorooctane sulfonate reveals PPARα-independent effects. PPAR research, 2010.
Sant, K.E., Sinno, P.P., Jacobs, H.M. and Timme-Laragy, A.R., 2018. Nrf2a modulates the embryonic antioxidant response to perfluorooctanesulfonic acid (PFOS) in the zebrafish, Danio rerio. Aquatic toxicology, 198, pp.92-102.
Tahri-Joutey, M., Andreoletti, P., Surapureddi, S., Nasser, B., Cherkaoui-Malki, M. and Latruffe, N., 2021. Mechanisms mediating the regulation of peroxisomal fatty acid beta-oxidation by PPARα. International journal of molecular sciences, 22(16), p.8969.
Tu, W., Martinez, R., Navarro-Martin, L., Kostyniuk, D.J., Hum, C., Huang, J., Deng, M., Jin, Y., Chan, H.M. and Mennigen, J.A., 2019. Bioconcentration and metabolic effects of emerging PFOS alternatives in developing zebrafish. Environmental Science & Technology, 53(22), pp.13427-13439.
Wan, H.T., Zhao, Y.G., Wei, X., Hui, K.Y., Giesy, J.P. and Wong, C.K., 2012. PFOS-induced hepatic steatosis, the mechanistic actions on β-oxidation and lipid transport. Biochimica et Biophysica Acta (BBA)-General Subjects, 1820(7), pp.1092-1101.
Wang, Y.X., 2010. PPARs: diverse regulators in energy metabolism and metabolic diseases. Cell research, 20(2), pp.124-137.
Wang, Q., Huang, J., Liu, S., Wang, C., Jin, Y., Lai, H. and Tu, W., 2022. Aberrant hepatic lipid metabolism associated with gut microbiota dysbiosis triggers hepatotoxicity of novel PFOS alternatives in adult zebrafish. Environment International, 166, p.107351.
Xiao, Y., Kim, M. and Lazar, M.A., 2021. Nuclear receptors and transcriptional regulation in non-alcoholic fatty liver disease. Molecular Metabolism, 50, p.101119.
Yi, S., Chen, P., Yang, L. and Zhu, L., 2019. Probing the hepatotoxicity mechanisms of novel chlorinated polyfluoroalkyl sulfonates to zebrafish larvae: Implication of structural specificity. Environment international, 133, p.105262.